SEC7 is involved in spatial protein quality control
GO-CAM causal activity model. Organism: Saccharomyces cerevisiae S288C.
Gene products: SEC7

Activities:
1. activity of SEC7 [PMID 37640758]
   is causally upstream of or within cytoplasm protein quality control [PMID 37640758]